Reaction class: C2x-C5x:*-O5x:N1x+N2x-N1x+N1x; N2x-N1x:*-*:C2x+C5x-C5x+C5x
KEGG reaction class RC00969 (atom-type changes at the reaction centre, the different atoms and the matched atoms)

[Substrate-product pairs]
  4-Imidazolone-5-propanoate / Hydantoin-5-propionate

[Reactions]
  Hydantoin-5-propionate + Hydrogen peroxide <=> 4-Imidazolone-5-propanoate + Oxygen + H2O (R00069)
